Plpp1  (Phospholipid phosphatase 1, Q61469), Mus musculus

Lipid metabolism enzyme curated in SwissLipids (SLP:000001978). Curated reactions: 5.

1. H2O + N-(octanoyl)-sphing-4-enine-1-phosphate => N-octanoylsphing-4-enine + phosphate (RHEA:62041)
2. H2O + sphing-4-enine 1-phosphate => phosphate + sphing-4-enine (RHEA:27519)
3. H2O + 1-hexadecanoyl-2-(9Z-octadecenoyl)-sn-glycero-3-phosphate => phosphate + 1-hexadecanoyl-2-(9Z-octadecenoyl)-sn-glycerol (RHEA:41256)
4. 1,2-di-(9Z-octadecenoyl)-sn-glycero-3-diphosphate + H2O => 1,2-di-(9Z-octadecenoyl)-sn-glycero-3-phosphate + H(+) + phosphate (RHEA:62093)
5. 2-(9Z-octadecenoyl)-sn-glycero-3-phosphate + H2O => 2-(9Z-octadecenoyl)-glycerol + phosphate (RHEA:62097)